Curated chemical-gene interactions, Comparative Toxicogenomics Database
Organism: Rattus norvegicus

The compound results in decreased activity of protein:
- Pgd (PMID 15558954)

Compound: Teicoplanin (MeSH D017334)
